Organism: Arabidopsis thaliana
Source: AraCyc PMN 17

Steps:
1. a 2,3,4-saturated fatty acyl-[acp] + a malonyl-[acp] + H+ => a 3-oxoacyl-[acp] + CO2 + a soluble [acyl-carrier protein] (EC 2.3.1.179, 2.3.1.41)
   enzyme: 3-oxoacyl-[acyl-carrier-protein] synthase, mitochondrial, encoded by AT2G04540
   enzyme: 2,3,4-saturated fatty acyl-[acp]:malonyl-[acyl-carrier protein] C-acyltransferase (decarboxylating), encoded by AT5G46290.3
2. a 3-oxoacyl-[acp] + NADPH + H+ => a (3R)-3-hydroxyacyl-[acyl-carrier protein] + NADP+ (EC 1.1.1.100)
   enzyme: 3-oxoacyl-[acyl-carrier-protein] reductase, encoded by AT3G55290, AT1G10310, AT1G63380, AT1G62610, AT3G55310, AT1G07440, AT2G17845, AT3G46170
   enzyme: 3-oxoacyl-[acyl-carrier protein] reductase, encoded by AT1G24360.1
3. a (3R)-3-hydroxyacyl-[acyl-carrier protein] => a trans-2-enoyl-[acyl-carrier protein] + H2O (EC 4.2.1.59)
   enzyme: 3-hydroxyacyl-[acyl-carrier-protein] dehydratase, encoded by AT5G60335, AT5G10160
   enzyme: 3-hydroxyacyl-ACP dehydratase, encoded by AT2G22230
4. a trans-2-enoyl-[acyl-carrier protein] + NADH + H+ => a 2,3,4-saturated fatty acyl-[acp] + NAD+ (EC 1.3.1.9)
   enzyme: enoyl-[acyl-carrier-protein] reductase (NADH), encoded by AT5G64250, AT2G05990
5. NADPH + a trans-2-enoyl-[acyl-carrier protein] + H+ => a 2,3,4-saturated fatty acyl-[acp] + NADP+ (EC 1.3.1.10, 1.3.1.104, 1.3.1.39)
   enzyme: enoyl-[acyl-carrier-protein] reductase (NADPH, Si-specific), encoded by AT3G45770
   follows step 3

Genes (18): AT2G04540, KASI, AT3G55290, AT1G24360, AT1G10310, AT1G63380, AT1G62610, AT3G55310, AT1G07440, AT2G17845, AT3G46170, AT5G60335, AT5G10160, AT2G22230, AT5G64250, MOD1, AT3G45770, FAB1

This is the pathway fatty acid elongation--saturated

Identifier: FASYN-ELONG-PWY
Pathway class: Fatty Acid Biosynthesis
References: PMID 8910376, 14523010, 11566998, 9022698, 19933806, 20055482, 22039545, 22232178, 22244758, 22820244, 11007778

Summary:
Supporting evidence for this pathway in Arabidopsis thaliana col: This pathway is on the list of Common Viridiplantae Pathways (CVP) generated for the COMET project, which includes pathways that are thought to be present in all or most Viridiplantae species including algae. All UPP pathways are automatically imported into databases regardless of Pathologic predictions. Summary from MetaCyc: This pathway shows the reactions that constitute one turn of a cycle that lengthens the chain of an acyl-[acyl-carrier protein] molecule by two carbons. The pathway is fed acetoacetyl-[acp] (see Pathway superpathway of fatty acid biosynthesis initiation), which is a substrate of the second reaction shown here. The products of multiple turns of this cycle are drawn off to become components of fatty acid-containing compounds, such as phospholipids, lipid A, and lipoproteins. They comprise saturated fatty acids such as dodecanoate (dodecanoate), tetradecanoate (tetradecanoate), palmitate (hexadecanoate), and stearate (octadecanoate). In Escherichia coli, of the four reactions involved in a cycle of fatty-acid elongation, two are catalyzed by more that one enzyme. These function preferentially on substrates of different chain length. They also act differentially on saturated and unsaturated substrates [PMID 8910376]. The first reaction in the sequence, the condensation reaction, is catalyzed in Escherichia coli by three enzymes, FabB, FabF, and FabH. However, FabH initiates fatty-acid synthesis: it uses only acetyl-[acp] as a substrate, and is thus not included in this pathway (see Pathway superpathway of fatty acid biosynthesis initiation) [PMID 14523010]. Other organisms may use other initiation enzymes, such as FabY. Bacteria such as Escherichia coli also contain unsaturated fatty acids. These are formed by a pathway that branches at the level of the 10-carbon intermediate (see (5Z)-dodecenoate biosynthesis I) [PMID 14527277, 8246839]. FabB, but not FabF, participates in the synthesis of unsaturated fatty acids [PMID 11566998]. The activity of FabF, and hence the fraction of fatty acids that are saturated, is modultated by temperature. However, the distribution of the flow of synthesis that proceeds to saturated vs. unsaturated fatty acids is determined mostly by the activities of FabA and FabZ [PMID 8910376]. The final step of the cycle, the reductase, is known to be catalzed by enzymes that utilize either NADH, or NADPH, or both [PMID 9022698]. The Escherichia coli FabI can use both cofactors, although the activity with NADH was shown to be over 17-fold higher than with NADPH [PMID 9022698]. FabV and FabK are NADH-specific. FabV enzymes are common in Gram-negative bacteria, and have been described from multiple organisms, including Pseudomonas aeruginosa [PMID 19933806], Burkholderia mallei [PMID 20055482], Xanthomonas oryzae [PMID 22039545], Aliivibrio fischeri [PMID 22232178], and Yersinia pestis [PMID 22244758]. FabK enzymes are found only in some Gram-positive bacteria such as Streptococcus pneumoniae [PMID 10910344, 12487627] and Porphyromonas gingivalis [PMID 22820244]. Another isoform, FabL, which is found in Bacillus subtilis and some other Gram-positive bacteria, uses only NADPH [PMID 11007778].
